RHEA:13717: 1-deoxy-D-xylulose-5-phosphate reductoisomerase (part 1 of 3)

Enzyme classification: EC 1.1.1.267, 1-deoxy-D-xylulose-5-phosphate reductoisomerase
Equation: 2-C-methyl-D-erythritol 4-phosphate + NADP(+) = 1-deoxy-D-xylulose 5-phosphate + NADPH + H(+)
Participants:
- 2-C-methyl-D-erythritol 4-phosphate [2-C-methyl-D-erythritol 4-phosphate(2−)]: CHEBI:58262; formula C5H11O7P, charge -2; SMILES C[C@](O)(CO)[C@H](O)COP(=O)([O-])[O-]
- NADP(+) [NADP(3−)]: CHEBI:58349; formula C21H25N7O17P3, charge -3; SMILES NC(=O)c1ccc[n+]([C@@H]2O[C@H](COP(=O)([O-])OP(=O)([O-])OC[C@H]3O[C@@H](n4cnc5c(N)ncnc54)[C@H](OP(=O)([O-])[O-])[C@@H]3O)[C@@H](O)[C@H]2O)c1
- 1-deoxy-D-xylulose 5-phosphate [1-deoxy-D-xylulose 5-phosphate(2−)]: CHEBI:57792; formula C5H9O7P, charge -2; SMILES CC(=O)[C@@H](O)[C@H](O)COP(=O)([O-])[O-]
- NADPH [NADPH(4−)]: CHEBI:57783; formula C21H26N7O17P3, charge -4; SMILES NC(=O)C1=CN([C@@H]2O[C@H](COP(=O)([O-])OP(=O)([O-])OC[C@H]3O[C@@H](n4cnc5c(N)ncnc54)[C@H](OP(=O)([O-])[O-])[C@@H]3O)[C@@H](O)[C@H]2O)C=CC1
- H(+) [hydron]: CHEBI:15378; formula H, charge 1; SMILES [H+]
Reaction SMILES (left to right): C[C@](O)(CO)[C@H](O)COP(=O)([O-])[O-].NC(=O)C1=CC=C[N+]([C@@H]2O[C@H](COP(=O)([O-])OP(=O)([O-])OC[C@H]3O[C@@H](N4C=NC5=C4N=CN=C5N)[C@H](OP(=O)([O-])[O-])[C@@H]3O)[C@@H](O)[C@H]2O)=C1>>CC(=O)[C@@H](O)[C@H](O)COP(=O)([O-])[O-].NC(=O)C1=CN([C@@H]2O[C@H](COP(=O)([O-])OP(=O)([O-])OC[C@H]3O[C@@H](N4C=NC5=C4N=CN=C5N)[C@H](OP(=O)([O-])[O-])[C@@H]3O)[C@@H](O)[C@H]2O)C=CC1.[H+]
Status: approved, chemically balanced.
Gene Ontology function: GO:0030604 1-deoxy-D-xylulose-5-phosphate reductoisomerase activity
Cross-references: EcoCyc DXPREDISOM-RXN; MetaCyc DXPREDISOM-RXN; KEGG R05688

Enzymes curated in Swiss-Prot (447 proteins, 443 organisms):
- Escherichia coli (strain K12): dxr, 1-deoxy-D-xylulose 5-phosphate reductoisomerase (P45568; physiological direction right-to-left; experimental; PMID:10631325, PMID:10787409, PMID:9707569)
- Plasmodium falciparum (isolate 3D7): DXR, 1-deoxy-D-xylulose 5-phosphate reductoisomerase, apicoplastic (Q8IKG4; physiological direction right-to-left; experimental; PMID:25781377, PMID:27487410)
- Plasmodium falciparum (isolate HB3): DXR, 1-deoxy-D-xylulose 5-phosphate reductoisomerase, apicoplastic (O96693; physiological direction right-to-left; experimental; PMID:10477522)
- Synechococcus sp. (strain ATCC 27144 / PCC 6301 / SAUG 1402/1) (Anacystis nidulans): dxr, 1-deoxy-D-xylulose 5-phosphate reductoisomerase (Q9RCT1; physiological direction right-to-left; experimental; PMID:11007968)
- Zymomonas mobilis subsp. mobilis (strain ATCC 31821 / ZM4 / CP4): dxr, 1-deoxy-D-xylulose 5-phosphate reductoisomerase (Q9X5F2; physiological direction right-to-left; experimental; PMID:11004410)
- Acaryochloris marina (strain MBIC 11017): dxr, 1-deoxy-D-xylulose 5-phosphate reductoisomerase (B0CD21; physiological direction right-to-left; by sequence model)
- Acetivibrio thermocellus (strain ATCC 27405 / DSM 1237 / JCM 9322 / NBRC 103400 / NCIMB 10682 / NRRL B-4536 / VPI 7372) (Clostridium thermocellum): dxr, 1-deoxy-D-xylulose 5-phosphate reductoisomerase (A3DE52; physiological direction right-to-left; by sequence model)
- Acidithiobacillus ferrooxidans (strain ATCC 23270 / DSM 14882 / CIP 104768 / NCIMB 8455) (Ferrobacillus ferrooxidans (strain ATCC 23270)): dxr, 1-deoxy-D-xylulose 5-phosphate reductoisomerase (B7J9P7; physiological direction right-to-left; by sequence model)
- Acidithiobacillus ferrooxidans (strain ATCC 53993 / BNL-5-31) (Leptospirillum ferrooxidans (ATCC 53993)): dxr, 1-deoxy-D-xylulose 5-phosphate reductoisomerase (B5EQQ4; physiological direction right-to-left; by sequence model)
- Acinetobacter baumannii (strain AB0057): dxr, 1-deoxy-D-xylulose 5-phosphate reductoisomerase (B7I9U9; physiological direction right-to-left; by sequence model)
- Acinetobacter baumannii (strain AB307-0294): dxr, 1-deoxy-D-xylulose 5-phosphate reductoisomerase (B7H1U5; physiological direction right-to-left; by sequence model)
- Acinetobacter baumannii (strain ACICU): dxr, 1-deoxy-D-xylulose 5-phosphate reductoisomerase (B2I325; physiological direction right-to-left; by sequence model)
- Acinetobacter baumannii (strain ATCC 17978 / DSM 105126 / CIP 53.77 / LMG 1025 / NCDC KC755 / 5377): dxr, 1-deoxy-D-xylulose 5-phosphate reductoisomerase (A3M654; physiological direction right-to-left; by sequence model)
- Acinetobacter baumannii (strain AYE): dxr, 1-deoxy-D-xylulose 5-phosphate reductoisomerase (B0V6F3; physiological direction right-to-left; by sequence model)
- Acinetobacter baumannii (strain SDF): dxr, 1-deoxy-D-xylulose 5-phosphate reductoisomerase (B0VMU8; physiological direction right-to-left; by sequence model)
- Acinetobacter baylyi (strain ATCC 33305 / BD413 / ADP1): dxr, 1-deoxy-D-xylulose 5-phosphate reductoisomerase (Q6FCG9; physiological direction right-to-left; by sequence model)
- Actinobacillus pleuropneumoniae serotype 3 (strain JL03): dxr, 1-deoxy-D-xylulose 5-phosphate reductoisomerase (B0BTR0; physiological direction right-to-left; by sequence model)
- Actinobacillus pleuropneumoniae serotype 5b (strain L20): dxr, 1-deoxy-D-xylulose 5-phosphate reductoisomerase (A3MZC4; physiological direction right-to-left; by sequence model)
- Aeromonas hydrophila subsp. hydrophila (strain ATCC 7966 / DSM 30187 / BCRC 13018 / CCUG 14551 / JCM 1027 / KCTC 2358 / NCIMB 9240 / NCTC 8049): dxr, 1-deoxy-D-xylulose 5-phosphate reductoisomerase (A0KHG9; physiological direction right-to-left; by sequence model)
- Aeromonas salmonicida (strain A449): dxr, 1-deoxy-D-xylulose 5-phosphate reductoisomerase (A4SQH6; physiological direction right-to-left; by sequence model)
- Afipia carboxidovorans (strain ATCC 49405 / DSM 1227 / KCTC 32145 / OM5) (Oligotropha carboxidovorans): dxr, 1-deoxy-D-xylulose 5-phosphate reductoisomerase (B6JH72; physiological direction right-to-left; by sequence model)
- Agathobacter rectalis (strain ATCC 33656 / DSM 3377 / JCM 17463 / KCTC 5835 / VPI 0990) (Eubacterium rectale): dxr, 1-deoxy-D-xylulose 5-phosphate reductoisomerase (C4ZA70; physiological direction right-to-left; by sequence model)
- Agrobacterium fabrum (strain C58 / ATCC 33970) (Agrobacterium tumefaciens (strain C58)): dxr, 1-deoxy-D-xylulose 5-phosphate reductoisomerase (Q8UC86; physiological direction right-to-left; by sequence model)
- Aliivibrio fischeri (strain ATCC 700601 / ES114) (Vibrio fischeri): dxr, 1-deoxy-D-xylulose 5-phosphate reductoisomerase (Q5E3E5; physiological direction right-to-left; by sequence model)
- Aliivibrio fischeri (strain MJ11) (Vibrio fischeri): dxr, 1-deoxy-D-xylulose 5-phosphate reductoisomerase (B5F9X0; physiological direction right-to-left; by sequence model)
- Aliivibrio salmonicida (strain LFI1238) (Vibrio salmonicida (strain LFI1238)): dxr, 1-deoxy-D-xylulose 5-phosphate reductoisomerase (B6EK51; physiological direction right-to-left; by sequence model)
- Alkaliphilus oremlandii (strain OhILAs) (Clostridium oremlandii (strain OhILAs)): dxr, 1-deoxy-D-xylulose 5-phosphate reductoisomerase (A8MHH5; physiological direction right-to-left; by sequence model)
- Anaeromyxobacter dehalogenans (strain ATCC BAA-258 / DSM 21875 / 2CP-1): dxr, 1-deoxy-D-xylulose 5-phosphate reductoisomerase (B8J6S7; physiological direction right-to-left; by sequence model)
- Anaeromyxobacter sp. (strain K): dxr, 1-deoxy-D-xylulose 5-phosphate reductoisomerase (B4UD63; physiological direction right-to-left; by sequence model)
- Anaplasma marginale (strain Florida): dxr, 1-deoxy-D-xylulose 5-phosphate reductoisomerase (B9KIT5; physiological direction right-to-left; by sequence model)
- Anaplasma marginale (strain St. Maries): dxr, 1-deoxy-D-xylulose 5-phosphate reductoisomerase (Q5PAI9; physiological direction right-to-left; by sequence model)
- Anaplasma phagocytophilum (strain HZ): dxr, 1-deoxy-D-xylulose 5-phosphate reductoisomerase (Q2GKQ8; physiological direction right-to-left; by sequence model)
- Aquifex aeolicus (strain VF5): dxr, 1-deoxy-D-xylulose 5-phosphate reductoisomerase (O66722; physiological direction right-to-left; by sequence model)
- Arabidopsis thaliana (Mouse-ear cress): DXR, 1-deoxy-D-xylulose 5-phosphate reductoisomerase, chloroplastic (Q9XFS9; physiological direction right-to-left; by similarity)
- Aromatoleum aromaticum (strain DSM 19018 / LMG 30748 / EbN1) (Azoarcus sp. (strain EbN1)): dxr, 1-deoxy-D-xylulose 5-phosphate reductoisomerase (Q5NZG9; physiological direction right-to-left; by sequence model)
- Arthrobacter sp. (strain FB24): dxr, 1-deoxy-D-xylulose 5-phosphate reductoisomerase (A0JUS3; physiological direction right-to-left; by sequence model)
- Bacillus anthracis: dxr1, 1-deoxy-D-xylulose 5-phosphate reductoisomerase 1 (Q81N10; physiological direction right-to-left; by sequence model); dxr2, 1-deoxy-D-xylulose 5-phosphate reductoisomerase 2 (Q81WL4; physiological direction right-to-left; by sequence model)
- Bacillus cereus (strain 03BB102): dxr, 1-deoxy-D-xylulose 5-phosphate reductoisomerase (C1EP45; physiological direction right-to-left; by sequence model)
- Bacillus cereus (strain AH187): dxr, 1-deoxy-D-xylulose 5-phosphate reductoisomerase (B7HLF4; physiological direction right-to-left; by sequence model)
- Bacillus cereus (strain ATCC 10987 / NRS 248): dxr, 1-deoxy-D-xylulose 5-phosphate reductoisomerase (Q732P8; physiological direction right-to-left; by sequence model)
- Bacillus cereus (strain ATCC 14579 / DSM 31 / CCUG 7414 / JCM 2152 / NBRC 15305 / NCIMB 9373 / NCTC 2599 / NRRL B-3711): dxr2, 1-deoxy-D-xylulose 5-phosphate reductoisomerase 2 (Q819Y3; physiological direction right-to-left; by sequence model); dxr1, 1-deoxy-D-xylulose 5-phosphate reductoisomerase 1 (Q81B49; physiological direction right-to-left; by sequence model)
- Bacillus cereus (strain Q1): dxr, 1-deoxy-D-xylulose 5-phosphate reductoisomerase (B9IVB0; physiological direction right-to-left; by sequence model)
- Bacillus cereus (strain ZK / E33L): dxr2, 1-deoxy-D-xylulose 5-phosphate reductoisomerase 2 (Q636K5; physiological direction right-to-left; by sequence model); dxr1, 1-deoxy-D-xylulose 5-phosphate reductoisomerase 1 (Q638M6; physiological direction right-to-left; by sequence model)
- Bacillus licheniformis (strain ATCC 14580 / DSM 13 / JCM 2505 / CCUG 7422 / NBRC 12200 / NCIMB 9375 / NCTC 10341 / NRRL NRS-1264 / Gibson 46): dxr, 1-deoxy-D-xylulose 5-phosphate reductoisomerase (Q65JJ3; physiological direction right-to-left; by sequence model)
- Bacillus pumilus (strain SAFR-032): dxr, 1-deoxy-D-xylulose 5-phosphate reductoisomerase (A8FDB9; physiological direction right-to-left; by sequence model)
- Bacillus subtilis (strain 168): dxr, 1-deoxy-D-xylulose 5-phosphate reductoisomerase (O31753; physiological direction right-to-left; by sequence model)
- Bacillus thuringiensis subsp. konkukian (strain 97-27): dxr2, 1-deoxy-D-xylulose 5-phosphate reductoisomerase 2 (Q6HEZ4; physiological direction right-to-left; by sequence model); dxr1, 1-deoxy-D-xylulose 5-phosphate reductoisomerase 1 (Q6HG59; physiological direction right-to-left; by sequence model)
- Bacillus velezensis (strain DSM 23117 / BGSC 10A6 / LMG 26770 / FZB42) (Bacillus amyloliquefaciens subsp. plantarum): dxr, 1-deoxy-D-xylulose 5-phosphate reductoisomerase (A7Z4S6; physiological direction right-to-left; by sequence model)
- Bacteroides fragilis (strain ATCC 25285 / DSM 2151 / CCUG 4856 / JCM 11019 / LMG 10263 / NCTC 9343 / Onslow / VPI 2553 / EN-2): dxr, 1-deoxy-D-xylulose 5-phosphate reductoisomerase (Q5L9P6; physiological direction right-to-left; by sequence model)
- Bacteroides fragilis (strain YCH46): dxr, 1-deoxy-D-xylulose 5-phosphate reductoisomerase (Q64PY9; physiological direction right-to-left; by sequence model)
- Bacteroides thetaiotaomicron (strain ATCC 29148 / DSM 2079 / JCM 5827 / CCUG 10774 / NCTC 10582 / VPI-5482 / E50): dxr, 1-deoxy-D-xylulose 5-phosphate reductoisomerase (Q8A684; physiological direction right-to-left; by sequence model)
- Baumannia cicadellinicola subsp. Homalodisca coagulata: dxr, 1-deoxy-D-xylulose 5-phosphate reductoisomerase (Q1LSV3; physiological direction right-to-left; by sequence model)
- Beutenbergia cavernae (strain ATCC BAA-8 / DSM 12333 / CCUG 43141 / JCM 11478 / NBRC 16432 / NCIMB 13614 / HKI 0122): dxr, 1-deoxy-D-xylulose 5-phosphate reductoisomerase (C5BWT4; physiological direction right-to-left; by sequence model)
- Bifidobacterium longum (strain DJO10A): dxr, 1-deoxy-D-xylulose 5-phosphate reductoisomerase (B3DQ62; physiological direction right-to-left; by sequence model)
- Bifidobacterium longum (strain NCC 2705): dxr, 1-deoxy-D-xylulose 5-phosphate reductoisomerase (Q8G7Y7; physiological direction right-to-left; by sequence model)
- Bifidobacterium longum subsp. infantis (strain ATCC 15697 / DSM 20088 / JCM 1222 / NCTC 11817 / S12): dxr, 1-deoxy-D-xylulose 5-phosphate reductoisomerase (B7GQ02; physiological direction right-to-left; by sequence model)
- Blochmanniella floridana: dxr, 1-deoxy-D-xylulose 5-phosphate reductoisomerase (Q7VRE2; physiological direction right-to-left; by sequence model)
- Blochmanniella pennsylvanica (strain BPEN): dxr, 1-deoxy-D-xylulose 5-phosphate reductoisomerase (Q493C8; physiological direction right-to-left; by sequence model)
- Bordetella avium (strain 197N): dxr, 1-deoxy-D-xylulose 5-phosphate reductoisomerase (Q2L155; physiological direction right-to-left; by sequence model)
- Bordetella bronchiseptica (strain ATCC BAA-588 / NCTC 13252 / RB50) (Alcaligenes bronchisepticus): dxr, 1-deoxy-D-xylulose 5-phosphate reductoisomerase (Q7WJ88; physiological direction right-to-left; by sequence model)
- Bordetella parapertussis (strain 12822 / ATCC BAA-587 / NCTC 13253): dxr, 1-deoxy-D-xylulose 5-phosphate reductoisomerase (Q7WA54; physiological direction right-to-left; by sequence model)
- Bordetella pertussis (strain Tohama I / ATCC BAA-589 / NCTC 13251): dxr, 1-deoxy-D-xylulose 5-phosphate reductoisomerase (Q7VYC4; physiological direction right-to-left; by sequence model)
- Bordetella petrii (strain ATCC BAA-461 / DSM 12804 / CCUG 43448 / CIP 107267 / Se-1111R): dxr, 1-deoxy-D-xylulose 5-phosphate reductoisomerase (A9INU2; physiological direction right-to-left; by sequence model)
- Bradyrhizobium diazoefficiens (strain JCM 10833 / BCRC 13528 / IAM 13628 / NBRC 14792 / USDA 110): dxr, 1-deoxy-D-xylulose 5-phosphate reductoisomerase (Q89KP9; physiological direction right-to-left; by sequence model)
- Bradyrhizobium sp. (strain BTAi1 / ATCC BAA-1182): dxr, 1-deoxy-D-xylulose 5-phosphate reductoisomerase (A5EK49; physiological direction right-to-left; by sequence model)
- Bradyrhizobium sp. (strain ORS 278): dxr, 1-deoxy-D-xylulose 5-phosphate reductoisomerase (A4YVG0; physiological direction right-to-left; by sequence model)
- Brevibacillus brevis (strain 47 / JCM 6285 / NBRC 100599): dxr, 1-deoxy-D-xylulose 5-phosphate reductoisomerase (C0ZF60; physiological direction right-to-left; by sequence model)
- Buchnera aphidicola subsp. Acyrthosiphon pisum (strain 5A): dxr, 1-deoxy-D-xylulose 5-phosphate reductoisomerase (B8D932; physiological direction right-to-left; by sequence model)
- Buchnera aphidicola subsp. Acyrthosiphon pisum (strain APS) (Acyrthosiphon pisum symbiotic bacterium): dxr, 1-deoxy-D-xylulose 5-phosphate reductoisomerase (P57329; physiological direction right-to-left; by sequence model)
- Buchnera aphidicola subsp. Acyrthosiphon pisum (strain Tuc7): dxr, 1-deoxy-D-xylulose 5-phosphate reductoisomerase (B8D7D6; physiological direction right-to-left; by sequence model)
- Buchnera aphidicola subsp. Schizaphis graminum (strain Sg): dxr, 1-deoxy-D-xylulose 5-phosphate reductoisomerase (Q8K9S7; physiological direction right-to-left; by sequence model)
- Burkholderia ambifaria (strain ATCC BAA-244 / DSM 16087 / CCUG 44356 / LMG 19182 / AMMD) (Burkholderia cepacia (strain AMMD)): dxr, 1-deoxy-D-xylulose 5-phosphate reductoisomerase (Q0BE21; physiological direction right-to-left; by sequence model)
- Burkholderia ambifaria (strain MC40-6): dxr, 1-deoxy-D-xylulose 5-phosphate reductoisomerase (B1YS68; physiological direction right-to-left; by sequence model)
- Burkholderia cenocepacia (strain ATCC BAA-245 / DSM 16553 / LMG 16656 / NCTC 13227 / J2315 / CF5610) (Burkholderia cepacia (strain J2315)): dxr, 1-deoxy-D-xylulose 5-phosphate reductoisomerase (B4ECM5; physiological direction right-to-left; by sequence model)
- Burkholderia cenocepacia (strain HI2424): dxr, 1-deoxy-D-xylulose 5-phosphate reductoisomerase (A0K8D7; physiological direction right-to-left; by sequence model)
- Burkholderia lata (strain ATCC 17760 / DSM 23089 / LMG 22485 / NCIMB 9086 / R18194 / 383): dxr, 1-deoxy-D-xylulose 5-phosphate reductoisomerase (Q39F49; physiological direction right-to-left; by sequence model)
- Burkholderia mallei (strain ATCC 23344): dxr, 1-deoxy-D-xylulose 5-phosphate reductoisomerase (Q62JD0; physiological direction right-to-left; by sequence model)
- Burkholderia mallei (strain NCTC 10229): dxr, 1-deoxy-D-xylulose 5-phosphate reductoisomerase (A2SB78; physiological direction right-to-left; by sequence model)
- Burkholderia mallei (strain NCTC 10247): dxr, 1-deoxy-D-xylulose 5-phosphate reductoisomerase (A3MKT7; physiological direction right-to-left; by sequence model)
- Burkholderia mallei (strain SAVP1): dxr, 1-deoxy-D-xylulose 5-phosphate reductoisomerase (A1V563; physiological direction right-to-left; by sequence model)
- Burkholderia multivorans (strain ATCC 17616 / 249): dxr, 1-deoxy-D-xylulose 5-phosphate reductoisomerase (A9AIM0; physiological direction right-to-left; by sequence model)
- Burkholderia orbicola (strain AU 1054): dxr, 1-deoxy-D-xylulose 5-phosphate reductoisomerase (Q1BHH6; physiological direction right-to-left; by sequence model)
- Burkholderia orbicola (strain MC0-3): dxr, 1-deoxy-D-xylulose 5-phosphate reductoisomerase (B1JUE4; physiological direction right-to-left; by sequence model)
- Burkholderia pseudomallei (strain 1106a): dxr, 1-deoxy-D-xylulose 5-phosphate reductoisomerase (A3NWM5; physiological direction right-to-left; by sequence model)
- Burkholderia pseudomallei (strain 1710b): dxr, 1-deoxy-D-xylulose 5-phosphate reductoisomerase (Q3JR34; physiological direction right-to-left; by sequence model)
- Burkholderia pseudomallei (strain 668): dxr, 1-deoxy-D-xylulose 5-phosphate reductoisomerase (A3NAU2; physiological direction right-to-left; by sequence model)
- Burkholderia pseudomallei (strain K96243): dxr, 1-deoxy-D-xylulose 5-phosphate reductoisomerase (Q63T18; physiological direction right-to-left; by sequence model)
- Burkholderia thailandensis (strain ATCC 700388 / DSM 13276 / CCUG 48851 / CIP 106301 / E264): dxr, 1-deoxy-D-xylulose 5-phosphate reductoisomerase (Q2SWZ2; physiological direction right-to-left; by sequence model)
- Burkholderia vietnamiensis (strain G4 / LMG 22486) (Burkholderia cepacia (strain R1808)): dxr, 1-deoxy-D-xylulose 5-phosphate reductoisomerase (A4JF69; physiological direction right-to-left; by sequence model)
- Caldanaerobacter subterraneus subsp. tengcongensis (strain DSM 15242 / JCM 11007 / NBRC 100824 / MB4) (Thermoanaerobacter tengcongensis): dxr, 1-deoxy-D-xylulose 5-phosphate reductoisomerase (Q8RA28; physiological direction right-to-left; by sequence model)
- Campylobacter curvus (strain 525.92): dxr, 1-deoxy-D-xylulose 5-phosphate reductoisomerase (A7H0K4; physiological direction right-to-left; by sequence model)
- Campylobacter fetus subsp. fetus (strain 82-40): dxr, 1-deoxy-D-xylulose 5-phosphate reductoisomerase (A0RMI1; physiological direction right-to-left; by sequence model)
- Campylobacter hominis (strain ATCC BAA-381 / DSM 21671 / CCUG 45161 / LMG 19568 / NCTC 13146 / CH001A): dxr, 1-deoxy-D-xylulose 5-phosphate reductoisomerase (A7HZP3; physiological direction right-to-left; by sequence model)
- Campylobacter jejuni (strain RM1221): dxr, 1-deoxy-D-xylulose 5-phosphate reductoisomerase (Q5HT65; physiological direction right-to-left; by sequence model)
- Campylobacter jejuni subsp. doylei (strain ATCC BAA-1458 / RM4099 / 269.97): dxr, 1-deoxy-D-xylulose 5-phosphate reductoisomerase (A7H243; physiological direction right-to-left; by sequence model)
- Campylobacter jejuni subsp. jejuni serotype O:2 (strain ATCC 700819 / NCTC 11168): dxr, 1-deoxy-D-xylulose 5-phosphate reductoisomerase (Q9PMV3; physiological direction right-to-left; by sequence model)
- Campylobacter jejuni subsp. jejuni serotype O:23/36 (strain 81-176): dxr, 1-deoxy-D-xylulose 5-phosphate reductoisomerase (A1W0W2; physiological direction right-to-left; by sequence model)
- Campylobacter jejuni subsp. jejuni serotype O:6 (strain 81116 / NCTC 11828): dxr, 1-deoxy-D-xylulose 5-phosphate reductoisomerase (A8FN24; physiological direction right-to-left; by sequence model)
- Campylobacter lari (strain RM2100 / D67 / ATCC BAA-1060): dxr, 1-deoxy-D-xylulose 5-phosphate reductoisomerase (B9KE50; physiological direction right-to-left; by sequence model)
- Cannabis sativa (Hemp) (Marijuana): DXR, 1-deoxy-D-xylulose-5-phosphate reductoisomerase, chloroplastic (A0A7J6G7L9; physiological direction right-to-left; by similarity)
- Carboxydothermus hydrogenoformans (strain ATCC BAA-161 / DSM 6008 / Z-2901): dxr, 1-deoxy-D-xylulose 5-phosphate reductoisomerase (Q3AB86; physiological direction right-to-left; by sequence model)
- Caulobacter vibrioides (strain ATCC 19089 / CIP 103742 / CB 15) (Caulobacter crescentus): dxr, 1-deoxy-D-xylulose 5-phosphate reductoisomerase (Q9A709; physiological direction right-to-left; by sequence model)
- Caulobacter vibrioides (strain NA1000 / CB15N) (Caulobacter crescentus): dxr, 1-deoxy-D-xylulose 5-phosphate reductoisomerase (B8GWR7; physiological direction right-to-left; by sequence model)
- Cellvibrio japonicus (strain Ueda107) (Pseudomonas fluorescens subsp. cellulosa): dxr, 1-deoxy-D-xylulose 5-phosphate reductoisomerase (B3PBQ4; physiological direction right-to-left; by sequence model)
- Cereibacter sphaeroides (strain ATCC 17023 / DSM 158 / JCM 6121 / CCUG 31486 / LMG 2827 / NBRC 12203 / NCIMB 8253 / ATH 2.4.1.) (Rhodobacter sphaeroides): dxr, 1-deoxy-D-xylulose 5-phosphate reductoisomerase (Q3J2X1; physiological direction right-to-left; by sequence model)
- Cereibacter sphaeroides (strain ATCC 17025 / ATH 2.4.3) (Rhodobacter sphaeroides): dxr, 1-deoxy-D-xylulose 5-phosphate reductoisomerase (A4WUH5; physiological direction right-to-left; by sequence model)
- Cereibacter sphaeroides (strain ATCC 17029 / ATH 2.4.9) (Rhodobacter sphaeroides): dxr, 1-deoxy-D-xylulose 5-phosphate reductoisomerase (A3PJG0; physiological direction right-to-left; by sequence model)
- Cereibacter sphaeroides (strain KD131 / KCTC 12085) (Rhodobacter sphaeroides): dxr, 1-deoxy-D-xylulose 5-phosphate reductoisomerase (B9KRU3; physiological direction right-to-left; by sequence model)
- Chlamydia abortus (strain DSM 27085 / S26/3) (Chlamydophila abortus): dxr, 1-deoxy-D-xylulose 5-phosphate reductoisomerase (Q5L651; physiological direction right-to-left; by sequence model)
- Chlamydia caviae (strain ATCC VR-813 / DSM 19441 / 03DC25 / GPIC) (Chlamydophila caviae): dxr, 1-deoxy-D-xylulose 5-phosphate reductoisomerase (Q823G9; physiological direction right-to-left; by sequence model)
- Chlamydia felis (strain Fe/C-56) (Chlamydophila felis): dxr, 1-deoxy-D-xylulose 5-phosphate reductoisomerase (Q254F0; physiological direction right-to-left; by sequence model)
- Chlamydia muridarum (strain MoPn / Nigg): dxr, 1-deoxy-D-xylulose 5-phosphate reductoisomerase (Q9PKW8; physiological direction right-to-left; by sequence model)
- Chlamydia pneumoniae (Chlamydophila pneumoniae): dxr, 1-deoxy-D-xylulose 5-phosphate reductoisomerase (Q9Z8J8; physiological direction right-to-left; by sequence model)
- Chlamydia trachomatis serovar A (strain ATCC VR-571B / DSM 19440 / HAR-13): dxr, 1-deoxy-D-xylulose 5-phosphate reductoisomerase (Q3KMV0; physiological direction right-to-left; by sequence model)
- Chlamydia trachomatis serovar D (strain ATCC VR-885 / DSM 19411 / UW-3/Cx): dxr, 1-deoxy-D-xylulose 5-phosphate reductoisomerase (O84074; physiological direction right-to-left; by sequence model)
- Chlamydia trachomatis serovar L2 (strain ATCC VR-902B / DSM 19102 / 434/Bu): dxr, 1-deoxy-D-xylulose 5-phosphate reductoisomerase (B0B9H9; physiological direction right-to-left; by sequence model)
- Chlamydia trachomatis serovar L2b (strain UCH-1/proctitis): dxr, 1-deoxy-D-xylulose 5-phosphate reductoisomerase (B0BB58; physiological direction right-to-left; by sequence model)
- Chlorobaculum tepidum (strain ATCC 49652 / DSM 12025 / NBRC 103806 / TLS) (Chlorobium tepidum): dxr, 1-deoxy-D-xylulose 5-phosphate reductoisomerase (Q8KG43; physiological direction right-to-left; by sequence model)
- Chlorobium chlorochromatii (strain CaD3): dxr, 1-deoxy-D-xylulose 5-phosphate reductoisomerase (Q3AUE4; physiological direction right-to-left; by sequence model)
- Chlorobium limicola (strain DSM 245 / NBRC 103803 / 6330): dxr, 1-deoxy-D-xylulose 5-phosphate reductoisomerase (B3EE57; physiological direction right-to-left; by sequence model)
- Chlorobium luteolum (strain DSM 273 / BCRC 81028 / 2530) (Pelodictyon luteolum): dxr, 1-deoxy-D-xylulose 5-phosphate reductoisomerase (Q3B6R4; physiological direction right-to-left; by sequence model)
- Chlorobium phaeobacteroides (strain BS1): dxr, 1-deoxy-D-xylulose 5-phosphate reductoisomerase (B3EK13; physiological direction right-to-left; by sequence model)
- Chlorobium phaeobacteroides (strain DSM 266 / SMG 266 / 2430): dxr, 1-deoxy-D-xylulose 5-phosphate reductoisomerase (A1BJT7; physiological direction right-to-left; by sequence model)
- Chlorobium phaeovibrioides (strain DSM 265 / 1930) (Prosthecochloris vibrioformis (strain DSM 265)): dxr, 1-deoxy-D-xylulose 5-phosphate reductoisomerase (A4SCF3; physiological direction right-to-left; by sequence model)
- Chloroherpeton thalassium (strain ATCC 35110 / GB-78): dxr, 1-deoxy-D-xylulose 5-phosphate reductoisomerase (B3QXY0; physiological direction right-to-left; by sequence model)
- Chromobacterium violaceum (strain ATCC 12472 / DSM 30191 / JCM 1249 / CCUG 213 / NBRC 12614 / NCIMB 9131 / NCTC 9757 / MK): dxr, 1-deoxy-D-xylulose 5-phosphate reductoisomerase (Q7NVY8; physiological direction right-to-left; by sequence model)
- Citrifermentans bemidjiense (strain ATCC BAA-1014 / DSM 16622 / JCM 12645 / Bem) (Geobacter bemidjiensis): dxr, 1-deoxy-D-xylulose 5-phosphate reductoisomerase (B5EHV5; physiological direction right-to-left; by sequence model)
- Clostridioides difficile (strain 630) (Peptoclostridium difficile): dxr, 1-deoxy-D-xylulose 5-phosphate reductoisomerase (Q185R8; physiological direction right-to-left; by sequence model)
- Clostridium acetobutylicum (strain ATCC 824 / DSM 792 / JCM 1419 / IAM 19013 / LMG 5710 / NBRC 13948 / NRRL B-527 / VKM B-1787 / 2291 / W): dxr, 1-deoxy-D-xylulose 5-phosphate reductoisomerase (Q97I58; physiological direction right-to-left; by sequence model)
- Clostridium beijerinckii (strain ATCC 51743 / NCIMB 8052) (Clostridium acetobutylicum): dxr, 1-deoxy-D-xylulose 5-phosphate reductoisomerase (A6LSP7; physiological direction right-to-left; by sequence model)
- Clostridium botulinum (strain 657 / Type Ba4): dxr, 1-deoxy-D-xylulose 5-phosphate reductoisomerase (C3L0C4; physiological direction right-to-left; by sequence model)
- Clostridium botulinum (strain ATCC 19397 / Type A): dxr, 1-deoxy-D-xylulose 5-phosphate reductoisomerase (A7FW01; physiological direction right-to-left; by sequence model)
- Clostridium botulinum (strain Alaska E43 / Type E3): dxr, 1-deoxy-D-xylulose 5-phosphate reductoisomerase (B2V4G1; physiological direction right-to-left; by sequence model)
- Clostridium botulinum (strain Eklund 17B / Type B): dxr, 1-deoxy-D-xylulose 5-phosphate reductoisomerase (B2TJ47; physiological direction right-to-left; by sequence model)
- Clostridium botulinum (strain Hall / ATCC 3502 / NCTC 13319 / Type A): dxr, 1-deoxy-D-xylulose 5-phosphate reductoisomerase (A5I4K2; physiological direction right-to-left; by sequence model)
- Clostridium botulinum (strain Kyoto / Type A2): dxr, 1-deoxy-D-xylulose 5-phosphate reductoisomerase (C1FS67; physiological direction right-to-left; by sequence model)
- Clostridium botulinum (strain Langeland / NCTC 10281 / Type F): dxr, 1-deoxy-D-xylulose 5-phosphate reductoisomerase (A7GG14; physiological direction right-to-left; by sequence model)
- Clostridium botulinum (strain Loch Maree / Type A3): dxr, 1-deoxy-D-xylulose 5-phosphate reductoisomerase (B1KWL5; physiological direction right-to-left; by sequence model)
- Clostridium botulinum (strain Okra / Type B1): dxr, 1-deoxy-D-xylulose 5-phosphate reductoisomerase (B1II57; physiological direction right-to-left; by sequence model)
- Clostridium kluyveri (strain ATCC 8527 / DSM 555 / NBRC 12016 / NCIMB 10680 / K1): dxr, 1-deoxy-D-xylulose 5-phosphate reductoisomerase (A5N834; physiological direction right-to-left; by sequence model)
- Clostridium kluyveri (strain NBRC 12016): dxr, 1-deoxy-D-xylulose 5-phosphate reductoisomerase (B9E1J4; physiological direction right-to-left; by sequence model)
- Clostridium novyi (strain NT): dxr, 1-deoxy-D-xylulose 5-phosphate reductoisomerase (A0Q0R4; physiological direction right-to-left; by sequence model)
- Clostridium perfringens (strain 13 / Type A): dxr, 1-deoxy-D-xylulose 5-phosphate reductoisomerase (Q8XJR1; physiological direction right-to-left; by sequence model)
